Relations of Homo sapiens CATSPER1 in HumanCyc, through Pathway Commons
Pathway Commons derived these pairs by rule from the database's reactions. Any PMIDs belong to those reactions, and may not test the pair.

CATSPER1 controls transport of the chemical Cys-Gln-Asn; ammonium; cadmium(2+); calcium(2+) [PMID 1309948, 2457808, 2844759, 5961668, 6218823, 8107964 and 49 more]; chromium(3+); cobalt(2+); copper(2+); hydron; iron(2+); iron(3+); lithium(1+); magnesium(2+); manganese(2+); mercury(2+); nickel(2+); potassium(1+); silver(0); sodium(1+); trimethylsulfonium; zinc(2+).